MNXR116413: RXN-10613.c

Reaction: 3,3',5-triiodo-L-thyronine (MNXM1013) = thyronamine (MNXM9157)
Not balanced or not checked.
Compounds:
- 3,3',5-triiodo-L-thyronine (MNXM1013; chebi:533015), C15H12I3NO4, charge 0, SMILES [NH3+][C@@H](CC1=CC(I)=C(OC2=CC=C(O)C(I)=C2)C(I)=C1)C(=O)[O-]
- thyronamine (MNXM9157; chebi:233334), C14H16NO2, charge 1, SMILES [NH3+]CCC1=CC=C(OC2=CC=C(O)C=C2)C=C1

The same reaction in each source database:
- MetaCyc RXN-10613: 3,5,3'-triiodo-L-thyronine => thyronamine
- ModelSEED rxn20972 (RXN-10613.c): T3 = T0AM
